Long-Chain-Alkanes (cpd36885) in ModelSEED biochemistry

formula C13H27R, charge 0; SMILES *CCCCCCCCCCCCC

MetaCyc Long-Chain-Alkanes

Formed in:
- H+ + hn + Long-Chain-Fatty-Acids <=> CO2 + Long-Chain-Alkanes (rxn45244)
- 2 NADPH + O2 + H+ + Long-Chain-Aldehydes <=> H2O + 2 NADP + Formate + Long-Chain-Alkanes (rxn57611)
- Long-Chain-Aldehydes <=> CO + Long-Chain-Alkanes (rxn60669)
Consumed in:
- O2 + Reduced flavin + Long-Chain-Alkanes <=> H2O + H+ + Flavin + Long-chain-alcohols (rxn44901)
- O2 + FMNH2 + Long-Chain-Alkanes <=> H2O + FMN + Long-chain-alcohols (rxn48419, EC 1.14.14.28)